Curated chemical-gene interactions, Comparative Toxicogenomics Database
Organism: organism not stated

The compound results in increased expression of:
- VCAM1 (PMID 14965870)

Interactions in context:
- IL3 protein results in increased susceptibility to the compound (PMID 12548847)

Effects on cell and tissue processes:
- [the compound co-treated with IL3 protein] results in increased apoptotic process, in K562 Cells (PMID 12548847)
- the compound affects cell cycle, in Neuroglia, Cell Line, Tumor (PMID 16685452)
- [the compound co-treated with IL3 protein] affects cell cycle, in K562 Cells (PMID 12548847)
- [the compound co-treated with IL3 protein] results in decreased cell population proliferation, in K562 Cells (PMID 12548847)
- the compound promotes the reaction [Amsacrine results in increased nucleic acid phosphodiester bond hydrolysis] (PMID 2427489)

Compound: Hydroxyurea (MeSH D006918)
